Vmn1r54 (MGI:MGI:2148514)
Organism: Mus musculus
Type: Gene Ontology causal activity model

Annotated activities:
- Vmn1r54 acts causally upstream of or within sensory perception of chemical stimulus [PMID 11116090]
- Vmn1r54 has signaling receptor activity [PMID 11116090]